DDX21: innate immunity interactions
Curated in InnateDB. Organism: Homo sapiens.

EEB physically associates with DDX21 (physical association). anti bait coimmunoprecipitation, epithelial cell, prostate gland, PMID 24457600
NFAT5 forms a complex with DHX9, PARP1, EFTUD2, DDX21, HNRNPF, HNRNPM, DDX17, HSPA8, PRKDC, HSP90AB1, SNRNP200, XRCC5, HNRNPK, HNRNPU (complex assembly). anti tag coimmunoprecipitation, epithelial cell, embryonic kidney cell line, PMID 17148781
NFAT5 forms a complex with PRKDC, DHX9, DDX21, XRCC5, HNRNPM, HSPA8, HNRNPK, HNRNPF, and HSP90AB1 (complex assembly). anti tag coimmunoprecipitation, epithelial cell, embryonic kidney cell line, PMID 17148781